Possible Homo sapiens genes, matched automatically to the figure's text: RHOA, PKD1, PAK1, STAT1, BMX, STAT3, RUFY1, PIM1, TEC, ITK, TXK, TNF, BTK

Caption: Key interactions of BMX and its pathways. The interactors by which BMX can mediate these pathways are indicated next to the pathway. The interactors and pathways that are involved in the oncogenic cellular phenotype are coloured yellow; those involved in cell differentiation are coloured red; those involved in the immune response and/or inflammation are coloured green; while those coloured in blue are the members of the Tec family of non-receptor tyrosine kinases. TEC encodes the angiopoietin-1 receptor, ITK gene encodes interleukin-2-inducible T-cell kinase; TXK encodes tyrosine-protein kinase protein and BTK encodes Bruton’s tyrosine kinase
Paper: New targets for therapy: antigen identification in adults with B-cell acute lymphoblastic leukaemia. Stephanie Jordaens, et al. Cancer Immunol Immunother. 2020;69(5):867-877. PMC7183504, F2
Pathway figure: Key interactions of BMX and its pathways
